EC 1.13.11.16: 3-carboxyethylcatechol 2,3-dioxygenase (BRENDA)
Reaction: (2E)-3-(2,3-dihydroxyphenyl)prop-2-enoate + O2 = (2Z,4E,7E)-2-hydroxy-6-oxonona-2,4,7-triene-1,9-dioate
Class: Oxidoreductases > Acting on single donors with incorporation of molecular oxygen (oxygenases) > With incorporation of two atoms of oxygen
Synonyms: 2,3-dihydroxy-beta-phenylpropionate 1,2-oxygenase, 2,3-dihydroxy-beta-phenylpropionate oxygenase, 2,3-dihydroxy-beta-phenylpropionic dioxygenase, 2,3-dihydroxyphenylpropionate 1,2-dioxygenase, 3-(2,3-dihydroxyphenyl)propanoate:oxygen 1,2-oxidoreductase, MhpB
BRENDA pathways: 3-phenylpropionate degradation; aerobic toluene degradation; phenol degradation
KEGG pathways: Benzoate degradation; Microbial metabolism in diverse environments; Phenylalanine metabolism
MetaCyc pathways: 2-nitrotoluene degradation; 2-propylphenol degradation; 3-phenylpropanoate and 3-(3-hydroxyphenyl)propanoate degradation to 2-hydroxypentadienoate; catechol degradation to 2-hydroxypentadienoate I; catechol degradation to 2-hydroxypentadienoate II; cinnamate and 3-hydroxycinnamate degradation to 2-hydroxypentadienoate; toluene degradation to 2-hydroxypentadienoate (via toluene-cis-diol); toluene degradation to 2-hydroxypentadienoate I (via o-cresol)

Geary, P.J.; Dagley, S. The time sequence of interactions of a dioxygenase with its substrates (1968), Biochim. Biophys. Acta, 167, 459-461.
Organisms: Achromobacter sp.
Natural substrates and products: 3-(2,3-dihydroxyphenyl)propionate + O2 -> 2-hydroxy-6-oxonona-2,4-diene-1,9-dioate
Metals and ions: Fe2+
Molecular weight: 70000 Da (gel filtration)

Dagley, S.; Chapman, P.J.; Gibson, D.T. The metabolism of beta-phenylpropionic acid by an Achromobacter (1965), Biochem. J., 97, 643-650.
Organisms: Achromobacter sp.
Natural substrates and products: 3-(2,3-dihydroxyphenyl)propionate + O2 -> 2-hydroxy-6-oxonona-2,4-diene-1,9-dioate
Metals and ions: Fe2+
Purification: partially

Bugg, T.D. Overproduction, purification and properties of 2,3-dihydroxyphenylpropionate 1,2-dioxygenase from Escherichia coli (1993), Biochim. Biophys. Acta, 1202, 258-264.
Organisms: Escherichia coli
Protein: mhpB (P0ABR9) (gene mhpB)
Natural substrates and products: 3-(2,3-dihydroxyphenyl)propionate + O2 -> 2-hydroxy-6-oxonona-2,4-diene-1,9-dioate
Substrates and products: 2,3-dihydroxyphenylpropionic acid + O2 -> 2-hydroxy-6-oxonona-dienoate; 3-methylcatechol + O2 -> 2-hydroxy-6-oxohepta-2,4-dienoate (meta-ring cleavage); catechol + O2 -> 2-hydroxy-6-oxohexa-2,4-dienoate (meta-ring-cleavage)
Metals and ions: Fe2+ (weakly bound, 1 mol per mol tetramer, by addition of Fe2+ re-activated apoenzyme)
Inhibitors (-): EDTA; H2O2
KM: 0.026 mM for 3-(2,3-dihydroxyphenyl)propionate; 0.09 mM for 3-methylcatechol; 0.72 mM for catechol
kcat: 2 s-1 for catechol; 3.6 s-1 for 3-methylcatechol; 29 s-1 for 3-(2,3-dihydroxyphenyl)propionate
Specific activity: 47.9 µmol/min/mg
Subunits: tetramer (4 * 36000, SDS-PAGE)
Molecular weight: 36000 Da (4 * 36000, SDS-PAGE); 134000 Da (gel filtration)
pH optimum: 8-9.5
Stability: activity stable in crude extract, inactive apoenzyme stable, can be re-activated by treatment with Fe2+ and ascorbate, irreversible apoenzyme activity loss if stored in completely Fe2+-free buffer, re-activated holoenzyme unstable

Spence, E.L.; Kawamukai, M.; Sanvoisin, J.; Braven, H.; Bugg, T.D. Catechol dioxygenases from Escherichia coli (MhpB) and Alcaligenes eutrophus (MpcI): sequence analysis and biochemical properties of a third family of extradiol dioxygenases (1996), J. Bacteriol., 178, 5249-5256.
Organisms: Cupriavidus necator, Escherichia coli
Protein: mhpB (P0ABR9) (gene mhpB) [Escherichia coli]
Natural substrates and products: 3-(2,3-dihydroxyphenyl)propionate + O2 -> 2-hydroxy-6-oxonona-2,4-diene-1,9-dioate [Cupriavidus necator, Escherichia coli]
Substrates and products: 2,3-dihydroxycinnamic acid + O2 -> 2-hydroxy-6-oxonona-2,4,7-trienoate [Cupriavidus necator, Escherichia coli]; 2,3-dihydroxyphenoxyacetic acid + O2 -> 2-hydroxyhexa-2,4-dienoic acid-6-carboxymethylester [Escherichia coli]; 2,3-dihydroxyphenylpropionic acid + O2 -> 2-hydroxy-6-oxonona-dienoate [Cupriavidus necator, Escherichia coli]; 3-ethylcatechol + O2 -> 2-hydroxy-6-oxoocta-2,4-dienoate [Cupriavidus necator, Escherichia coli]; 3-methylcatechol + O2 -> 2-hydroxy-6-oxohepta-2,4-dienoate [Cupriavidus necator]; 3-methylcatechol + O2 -> 2-hydroxy-6-oxohepta-2,4-dienoate (meta-ring cleavage) [Escherichia coli]; 3-phenethylcatechol + O2 -> 2-hydroxy-6-oxo-8-phenylocta-2,4-dienoate [Escherichia coli]; 3-propylcatechol + O2 -> 2-hydroxy-6-oxonona-2,4-dienoate [Escherichia coli]; methyl-(2,3-dihydroxyphenyl)propionate + O2 -> (2Z,4E)-2-hydroxy-9-methoxy-6,9-dioxonona-2,4-dienoic acid [Escherichia coli]
Inhibitors (-): diethyl dicarbonate [Cupriavidus necator, Escherichia coli]; DTNB [Cupriavidus necator, Escherichia coli]; p-hydroxymercuribenzoate [Cupriavidus necator, Escherichia coli]
KM: 0.0071 mM for 3-(2,3-dihydroxyphenyl)propionate [Cupriavidus necator]; 0.014 mM for 2,3-dihydroxycinnamic acid [Cupriavidus necator]; 0.036 mM for 2,3-dihydroxycinnamic acid [Escherichia coli]; 0.037 mM for methyl-2,3-dihydroxyphenylpropionate [Escherichia coli]; 0.059 mM for 3-ethylcatechol [Cupriavidus necator]; 0.094 mM for 3-phenethylcatechol [Escherichia coli]; 0.13 mM for 3-methylcatechol [Cupriavidus necator]; 0.154 mM for 3-propylcatechol [Escherichia coli]; 0.185 mM for 3-ethylcatechol [Escherichia coli]; 0.3 mM for 2,3-dihydroxyphenoxyacetic acid [Escherichia coli]
Specific activity: 4.3 µmol/min/mg (2,3-dihydroxyphenylproponic acid) [Cupriavidus necator]
Stability: activity stable in crude extract, inactive apoenzyme stable, can be re-activated by treatment with Fe2+ and ascorbate, irreversible apoenzyme activity loss if stored in completely Fe2+-free buffer, re-activated holoenzyme unstable [Cupriavidus necator, Escherichia coli]

Sainsbury, P.D.; Mineyeva, Y.; Mycroft, Z.; Bugg, T.D. Chemical intervention in bacterial lignin degradation pathways development of selective inhibitors for intradiol and extradiol catechol dioxygenases (2015), Bioorg. Chem., 60, 102-109 .
Organisms: Rhodococcus jostii
Inhibitors (-): 2-(3,4-dihydroxyphenyl)-N-[(4-fluorophenyl)methyl]-N-hydroxyacetamide (over 90% inhibition at 0.25 mM); N-benzyl-3-(3,4-dimethoxyphenyl)-N-hydroxypropanamide (25% inhibition at 0.25 mM)
IC50: 0.11 mM for 2-(3,4-dihydroxyphenyl)-N-[(4-fluorophenyl)methyl]-N-hydroxyacetamide (pH 7.5, 37°C)
pH optimum: 7.5 (assay at)
Temperature optimum: 37 °C (assay at)
Names used: 2,3-dihydroxyphenylpropionate 1,2-dioxygenase; MhpB

Harthern-Flint, S.L.; Dolfing, J.; Mrozik, W.; Meynet, P.; Eland, L.E.; Sim, M.; Davenport, R.J. Experimental and genomic evaluation of the oestrogen degrading bacterium Rhodococcus equi ATCC13557 (2021), Front. Microbiol., 12, 670928 .
Organisms: Rhodococcus equi, Rhodococcus equi ATCC 13557
Function: physiological function (gene is part of a gene cluster coding for enzymes potentially involved in oestrogen degradation, i.e. cytochrome P450 monooxygenase (EC 1.14.14.1), 2-hydroxymuconic semialdehyde hydrolase (EC 3.7.1.9), 3-alpha-(or 20-beta)-hydroxysteroid dehydrogenase, 3-(3-hydroxyphenyl)propionate hydroxylase (EC 1.14.13.127), 3-oxosteroid 1-dehydrogenase (EC 1.3.99.4)) [Rhodococcus equi]